Organism: Homo sapiens
Source: HPMR, functional category of intercellular communication
Parent category: receptor

Members (107):
- ASGR1, ASGR2, ATP6AP2, ATRN, CD207, CD248, CD300LB, CD36, CD3G, CD44, CD47, CD93, CLEC10A, CLEC12A, CLEC1B, CLEC2D, CLEC4M, CLEC5A, CNTN1, COLEC12, DGCR2, FCER2, FCGR3A, FCGR3B, FOLR1, FOLR2, FOLR3, GPC1, HHIP, HMMR, IGF2R, IZUMO1, KIR2DL1, KIR2DL2, KIR2DL3, KIR2DL4, KIR2DS1, KIR2DS2, KIR2DS3, KIR2DS4, KIR2DS5, KIR3DL1, KIR3DL2, KIR3DS1, KLRB1, KLRC1, KLRC2, KLRC3, KLRC4, KLRD1
- KLRF1, KLRG1, KLRK1, KREMEN1, KREMEN2, LAYN, LILRA1, LILRA3, LILRB1, LILRB2, LILRB3, LILRB4, LILRB5, LY75, MAGED1, MEGF11, MRC1, MRC2, NCR1, NCR2, NCR3, NCSTN, NECTIN1, NECTIN2, NECTIN4, NRP1, NRP2, OGFR, PLA2R1, PLAUR, PROCR, RAMP1, RAMP2, RAMP3, RELL1, RELL2, RPSA, RTN4R, SCARB1, SCARF1, SDC1, SDC2, SDC3, SELL, SELP, SEZ6L2, SIGMAR1, STAB2, STRA6, TFR2
- TFRC, TGFBR3, THBD, TMEFF1, TMEM11, TREM1, TREM2

Category: other receptor family